Pathway: D-glycero-D-manno-heptose 7-phosphate biosynthesis
Organism: Thiobacillus denitrificans (strain ATCC 25259 / T1)

Class: Carbohydrate biosynthesis

Sub-pathway: D-glycero-alpha-D-manno-heptose 7-phosphate and D-glycero-beta-D-manno-heptose 7-phosphate from sedoheptulose 7-phosphate
Step 1 of 1: Phosphoheptose isomerase, gene gmhA (Tbd_0107), UniProt Q3SMI5, EC 5.3.1.28
  2 D-sedoheptulose 7-phosphate = D-glycero-alpha-D-manno-heptose 7-phosphate + D-glycero-beta-D-manno-heptose 7-phosphate [RHEA:27489]
  Cofactors: Zn(2+)
  Location: Cytoplasm
  Function: Catalyzes the isomerization of sedoheptulose 7-phosphate in D-glycero-D-manno-heptose 7-phosphate.
  Evidence for the pathway: by sequence model
